Organism: Drosophila yakuba (Fruit fly)

Member: Cytoplasmic tRNA 2-thiolation protein 2, gene GE12647, UniProt B4PAZ6
  Location: Cytoplasm
  Function: Plays a central role in 2-thiolation of mcm(5)S(2)U at tRNA wobble positions of tRNA(Lys), tRNA(Glu) and tRNA(Gln). May act by forming a heterodimer with NCS6/CTU1 that ligates sulfur from thiocarboxylated URM1 onto the uridine of tRNAs at wobble position.
  Evidence for the pathway: by sequence model
Member: Cytoplasmic tRNA 2-thiolation protein 1, gene GE22576, UniProt B4P3W7, EC 2.7.7.-
  Location: Cytoplasm
  Function: Plays a central role in 2-thiolation of mcm(5)S(2)U at tRNA wobble positions of tRNA(Lys), tRNA(Glu) and tRNA(Gln). Directly binds tRNAs and probably acts by catalyzing adenylation of tRNAs, an intermediate required for 2-thiolation. It is unclear whether it acts as a sulfurtransferase that transfers sulfur from thiocarboxylated URM1 onto the uridine of tRNAs at wobble position.
  Evidence for the pathway: by sequence model
Member: Adenylyltransferase and sulfurtransferase MOCS3, gene Uba4, UniProt B4NXF7, EC 2.7.7.80, 2.8.1.11
  [molybdopterin-synthase sulfur-carrier protein]-C-terminal Gly-Gly + ATP + H(+) = [molybdopterin-synthase sulfur-carrier protein]-C-terminal Gly-Gly-AMP + diphosphate [RHEA:43616]
  [molybdopterin-synthase sulfur-carrier protein]-C-terminal Gly-Gly-AMP + S-sulfanyl-L-cysteinyl-[cysteine desulfurase] + AH2 = [molybdopterin-synthase sulfur-carrier protein]-C-terminal-Gly-aminoethanethioate + L-cysteinyl-[cysteine desulfurase] + A + AMP + 2 H(+) [RHEA:48612]
  Cofactors: Zn(2+)
  Location: Cytoplasm, cytosol
  Evidence for the pathway: by sequence model
Member: Ubiquitin-related modifier 1 homolog, gene Urm1, UniProt B4PCA1
  Location: Cytoplasm
  Function: Acts as a sulfur carrier required for 2-thiolation of mcm(5)S(2)U at tRNA wobble positions of cytosolic tRNA(Lys), tRNA(Glu) and tRNA(Gln). Serves as sulfur donor in tRNA 2-thiolation reaction by being thiocarboxylated (-COSH) at its C-terminus by MOCS3. The sulfur is then transferred to tRNA to form 2-thiolation of mcm(5)S(2)U. Also acts as a ubiquitin-like protein (UBL) that is covalently conjugated via an isopeptide bond to lysine residues of target proteins such as Prx2/Jafrac1, Ciao1, Eip71CD and GILT1. The thiocarboxylated form serves as substrate for conjugation and oxidative stress specifically induces the formation of UBL-protein conjugates.
  Evidence for the pathway: by sequence model

Pathway: 5-methoxycarbonylmethyl-2-thiouridine-tRNA biosynthesis (trna modification) in Drosophila yakuba (Fruit fly).
